Metabolic responses of wheat seedlings to osmotic stress induced by various osmolytes under iso-osmotic conditions
Metabolic responses of wheat seedlings to osmotic stress induced by various osmolytes under iso-osmotic conditions. Eva Darko, et al. PLoS One. 2019;14(12):e0226151. PMC6922385, F9

Metabolites in black was detected. The dominant effects induced by PEG (grey), NaCl (orange) mannitol (yellow) or sorbitol (blue) are indicated above the metabolites. Green color shows the control values.
